Trigeminal nerve activation leads to Irritation of nasal mucosa inducing sneeze reflex
Key event relationship 1582, AOP-Wiki
Upstream event: Trigeminal nerve activation
Downstream event: Irritation of nasal mucosa inducing sneeze reflex

Part of:
- Volatile Organic Chemicals Activate TRPA1 Receptor to Induce Sensory Pulmonary Irritation (AOP 196)